Iptacopan
KEGG drug group DG03207

## Class
Metabolizing enzyme substrate
DG02918  CYP2C8 substrate
DG01644  CYP2D6 substrate
DG02924  UGT substrate
DG03183  UGT1A1 substrate
DG03184  UGT1A3 substrate
DG03186  UGT1A8 substrate

## Members
D12251  Iptacopan (USAN/INN)
D12252  Iptacopan hydrochloride (USAN); Iptacopan hydrochloride hydrate (JAN)  <JP/US>

## Comment
ATC code: L04AJ08
